5-hydroxy-6,8,11,14-eicosatetraenoic acid
Mus musculus, Comparative Toxicogenomics Database, MeSH C022022

Interactions in context:
- EPHX2 gene mutant form promotes the reaction [MK-886 inhibits the reaction [Lipopolysaccharides results in increased abundance of 5-hydroxy-6,8,11,14-eicosatetraenoic acid]] (PMID 19896470)

Effects on cell and tissue processes:
- 7-methyl-5-(1-((3-(trifluoromethyl)phenyl)acetyl)-2,3-dihydro-1H-indol-5-yl)-7H-pyrrolo(2,3-d)pyrimidin-4-amine inhibits the reaction [[Acrolein affects arachidonic acid metabolic process] which results in increased abundance of 5-hydroxy-6,8,11,14-eicosatetraenoic acid], in Insulin-Secreting Cells, Cell Line (PMID 34813903)
- [Acrolein affects arachidonic acid metabolic process] which results in increased abundance of 5-hydroxy-6,8,11,14-eicosatetraenoic acid, in Insulin-Secreting Cells, Cell Line (PMID 34813903)
- ferrostatin-1 inhibits the reaction [[Acrolein affects arachidonic acid metabolic process] which results in increased abundance of 5-hydroxy-6,8,11,14-eicosatetraenoic acid], in Insulin-Secreting Cells, Cell Line (PMID 34813903)
- Resveratrol inhibits the reaction [[Acrolein affects arachidonic acid metabolic process] which results in increased abundance of 5-hydroxy-6,8,11,14-eicosatetraenoic acid], in Insulin-Secreting Cells, Cell Line (PMID 34813903)
- Rosiglitazone inhibits the reaction [[Acrolein affects arachidonic acid metabolic process] which results in increased abundance of 5-hydroxy-6,8,11,14-eicosatetraenoic acid], in Insulin-Secreting Cells, Cell Line (PMID 34813903)
- [Acrolein results in increased ferroptosis] which results in increased abundance of 5-hydroxy-6,8,11,14-eicosatetraenoic acid, in Insulin-Secreting Cells, Cell Line (PMID 34813903)
